SynGO synapse annotation of Flot1
Organism: Rattus norvegicus
Type: Gene Ontology causal activity model
Rationale: Flotillin-1 co-localizes with markers of excitatory synapses (VGLUT1, GluN1) but not with GABAergic markers (GAD65). Currently it cannot decided if the protein is localized pre- or postsynaptic.. Experimental description: hippocampi were dissected from embryonic day 18 Sprague-Dawley rats

Annotated activities:
1. activity of Flot1 [PMID 20669324]
   occurs in: synapse (part of glutamatergic synapse (part of hippocampal formation)) [PMID 20669324]

Gene products: Flot1